Relations of Homo sapiens ZNF727 in Comparative Toxicogenomics Database, through Pathway Commons

ZNF727 is affected by aflatoxin B1 [PMID 27153756]; benzo[a]pyrene [PMID 27901495].